norbuprenorphine
Homo sapiens, Comparative Toxicogenomics Database, MeSH C043585

Norbuprenorphine results in decreased activity of protein:
- CYP2D6, CYP3A4 (PMID 12756210)

Interactions in context:
- CYP3A4 protein affects the chemical synthesis of norbuprenorphine (PMID 15966752)
